# Hymecromone (JP19/USAN/INN)
KEGG drug D00170
Also called: Cantabiline (TN)

[Properties]
* Formula: C10H8O3
* Exact mass: 176.0473
* Mol weight: 176.17

[Efficacy]
* Choleretic

[Classification]
* Anatomical Therapeutic Chemical (ATC) classification > A ALIMENTARY TRACT AND METABOLISM > A05 BILE AND LIVER THERAPY > A05A BILE THERAPY > A05AX Other drugs for bile therapy > A05AX02 Hymecromone
* Drugs listed in the Japanese Pharmacopoeia > Chemicals

[Comment]
* Same as: C03081
* ATC code: A05AX02

[Cross-references]
* CAS: 90-33-5
* PubChem: 7847238
* ChEBI: 17224
* PDB-CCD: 4MU[PDBj]
* LigandBox: D00170
* J-GLOBAL: J3.914D
